MNXR120219: reaction in the MetaNetX namespace

Reaction: acetyl-CoA + tryptoquialanol = Tryptoquialanine A + CoA
Mass and charge balanced.
EC numbers: 2.3.1

The same reaction in each source database:
- MetaCyc RXN-16591: tryptoquialanol + acetyl-CoA => tryptoquialanine + coenzyme A
- ModelSEED rxn46058: Acetyl-CoA + (4'R, 9S,9aS)-1-hydroxy-4'-(2-[(1S)-1-hydroxyethyl]-4-oxo-3,4-dihydroquinazolin-3-yl)-2,2-dimethyl-1,2,3,9a-tetrahydrospiro9imidazolidino(1,2-a] indole-9,2'-oxolane]-3,5'-dione = CoA + tryptoquialanine
